# C1x-C2x:*-*:C1y+C2y-C1y+C2y; C2x-C1x:*-*:C2y+C5x-C2y+C1y; C5x-C1y:*-*:C1x+C2x+O5x-C1x+C1x+O1a
KEGG reaction class RC01111 (atom-type changes at the reaction centre, the different atoms and the matched atoms)

Substrate-product pairs:
- 7alpha-Hydroxycholesterol / 7alpha-Hydroxycholest-4-en-3-one
- 7alpha,27-Dihydroxycholesterol / 7alpha,26-Dihydroxy-4-cholesten-3-one
- (24S)-Cholest-5-ene-3beta,7alpha,24-triol / 7alpha,24-Dihydroxy-4-cholesten-3-one
- Cholest-5-ene-3beta,7alpha,25-triol / 7alpha,25-Dihydroxy-4-cholesten-3-one
- 3beta,7alpha-Dihydroxy-5-cholestenoate / 7alpha-Hydroxy-3-oxo-4-cholestenoate

Reactions:
- 7alpha-Hydroxycholesterol + NAD+ <=> 7alpha-Hydroxycholest-4-en-3-one + NADH + H+ (R04263)
- 7alpha-Hydroxycholesterol + NADP+ <=> 7alpha-Hydroxycholest-4-en-3-one + NADPH + H+ (R04264)
- (24S)-Cholest-5-ene-3beta,7alpha,24-triol + NAD+ <=> 7alpha,24-Dihydroxy-4-cholesten-3-one + NADH + H+ (R08721)
- Cholest-5-ene-3beta,7alpha,25-triol + NAD+ <=> 7alpha,25-Dihydroxy-4-cholesten-3-one + NADH + H+ (R08723)
- 7alpha,27-Dihydroxycholesterol + NAD+ <=> 7alpha,26-Dihydroxy-4-cholesten-3-one + NADH + H+ (R08724)
- 3beta,7alpha-Dihydroxy-5-cholestenoate + NAD+ <=> 7alpha-Hydroxy-3-oxo-4-cholestenoate + NADH + H+ (R08728)

Pathways:
- Primary bile acid biosynthesis (rn00120)
- Metabolic pathways (rn01100)

Orthologs:
- cholest-5-ene-3beta,7alpha-diol 3beta-dehydrogenase [EC:1.1.1.181] (K12408)
